Ubiquitin E3 ligase (CUL3, KLHL42)
Homo sapiens, CORUM

Overexpression of KLHL42 results in an increased microtubule density, cytoplasmic bridges between cells, and bi-nucleated cells. In contrast, knockdown of KLHL42 protein levels by double strand RNA results in a dramatic reduction in the cellular microtubule framework. Thus, Ubiquitin E3 ligase (CUL3, KLHL42) is required for normal mitosis in mammalian cells.

Functions: cullin-RING ubiquitin ligase complex; regulation of mitotic cell cycle phase transition
Cell line: HEK293 cells
Purification: anti tag coimmunoprecipitation; two hybrid
Reference: PMID 19261606

Subunits (2):
- CUL3 (cullin 3): Cullin-3
- KLHL42 (kelch like family member 42): Kelch-like protein 42
